Tlr7 (MGI:MGI:2176882)
Organism: Mus musculus
Type: Gene Ontology causal activity model

Annotated activities:
- Tlr7 acts causally upstream of or within positive regulation of interleukin-6 production [PMID 18261938]
- Tlr7 acts causally upstream of or within regulation of protein phosphorylation [PMID 24740015]
Other statements:
- Tlr7 (part of signaling receptor complex) [PMID 23382219]